One subsystem of iIS312_Amastigote, a genome-scale metabolic model of Trypanosoma cruzi Dm28c: 3 reactions and 3 genes.

reaction | equation | compartment | EC | gene rule | PMID
Leucyl-tRNA synthetase | ATP C10H12N5O13P3 + L-Leucine + TRNA(Leu) => AMP C10H12N5O7P + L-Leucyl-tRNA(Leu) + Diphosphate | cytosol | 6.1.1.4 | TCDM_08673 | - Closed in the default model.
Isoleucyl-tRNA synthetase | ATP C10H12N5O13P3 + L-Isoleucine + TRNA(Ile) => AMP C10H12N5O7P + L-Isoleucyl-tRNA(Ile) + Diphosphate | cytosol | 6.1.1.5 | TCDM_03509 | -
Valyl-tRNA synthetase | ATP C10H12N5O13P3 + TRNA(Val) + L-Valine => AMP C10H12N5O7P + Diphosphate + L-Valyl-tRNA(Val) | cytosol | 6.1.1.9 | TCDM_14317 | -

Genes: TCDM_08673, TCDM_03509, TCDM_14317

Subsystem: *Valine, leucine, and isoleucine biosynthesis